MNXR155123: Phosphatidate cytidyly transferase(C18:0,C18:1)

Reaction: CDP diacylglycerol(plasmodium,C18:0,C18:1) + diphosphate = Phosphatidic acid(plasmodium,C18:0,C18:1) + CTP
Not balanced or not checked.
Compounds:
- CDP diacylglycerol(plasmodium,C18:0,C18:1) (MNXM1092676; biggM:cdpdag_pf_18_0_18_1)
- diphosphate (MNXM11; chebi:33019), HO7P2, charge -3, SMILES [H]OP(=O)([O-])OP(=O)([O-])[O-]
- Phosphatidic acid(plasmodium,C18:0,C18:1) (MNXM1093601; biggM:pa_pf_18_0_18_1)
- CTP (MNXM1103718; chebi:37563), C9H12N3O14P3, charge -4, SMILES NC1=NC(=O)N([C@@H]2O[C@H](COP(=O)([O-])OP(=O)([O-])OP(=O)([O-])[O-])[C@@H](O)[C@H]2O)C=C1

The same reaction in each source database:
- BiGG CDS_18_0_18_4 (Phosphatidate cytidyly transferase(C18:0,C18:1)): Diphosphate + CDP diacylglycerol(plasmodium,C18:0,C18:1) = CTP C9H12N3O14P3 + H+ + Phosphatidic acid(plasmodium,C18:0,C18:1)
